Peptide methionine sulfoxide reductase MsrA (gene MSRA, UniProt Q1JN29, HMDBP13688); also called Protein-methionine-S-oxide reductase, Peptide-methionine (S)-S-oxide reductase, Peptide Met(O) reductase

Organism: Streptococcus pyogenes MGAS9429
EC: 1.8.4.11
Specific function: Has an important function as a repair enzyme for proteins that have been inactivated by oxidation. Catalyzes the reversible oxidation-reduction of methionine sulfoxide in proteins to methionine.
Domains: PMSR (PF01625)

Gene Ontology:
Biological process: cellular protein modification process
Molecular function: peptide-methionine (S)-S-oxide reductase activity; L-methionine:thioredoxin-disulfide S-oxidoreductase activity

References:
PMID 16636287